Possible Homo sapiens genes, matched automatically to the figure's text: APOA1, FABP3, LPL, MMP1, UCP1, ILK

Caption: DEGs clustered in the PPAR signaling pathway. Genes marked in red were upregulated (P adjusted < 0.05, |fold change| > 1.5). Genes marked in pink were upregulated (P adjusted < 0.05, 1.0 < |fold change| < 1.5).
Paper: Supplementing Genistein for Breeder Hens Alters the Fatty Acid Metabolism and Growth Performance of Offsprings by Epigenetic Modification. Zengpeng Lv, et al. Oxid Med Cell Longev. 2019;2019:9214209. PMC6458848, F3
Pathway figure: DEGs clustered in the PPAR signaling pathway
